yfcZ
Escherichia coli K-12 MG1655, RegulonDB 14.5

Location: 2460650-2460934, reverse strand
Promoter sequences: the transcription start is the capital letter

Genes in order:
1. yfcZ (b2343): DUF406 domain-containing protein YfcZ

Transcription units:
- yfcZ, from promoter yfcZp, start -45 from yfcZ, sequence tatccgattttgcagaattaacaactggagcagcactttccggaagcgtaaaatatccacAacgtttatctggcaccttgg; activated by ppGpp. Weak evidence.
